MNXR192474: menaquinone C(8)-methyltransferase

Reaction: S-adenosyl-L-homocysteine (MNXM1102167) + 5'-deoxyadenosine (MNXM1103313) + FMN (MNXM1364147) + L-methionine (MNXM738804) + a 2-demethyl-8-methylmenaquinone (MNXM743772) = FMNH2 (MNXM1107623) + a 2-demethylmenaquinone (MNXM11333) + 2 S-adenosyl-L-methionine (MNXM1363767)
Not balanced or not checked.
Compounds:
- S-adenosyl-L-homocysteine (MNXM1102167; chebi:57856), C14H20N6O5S, charge 0, SMILES NC1=NC=NC2=C1N=CN2[C@@H]1O[C@H](CSCC[C@H]([NH3+])C(=O)[O-])[C@@H](O)[C@H]1O
- 5'-deoxyadenosine (MNXM1103313; chebi:17319), C10H13N5O3, charge 0, SMILES C[C@H]1O[C@@H](N2C=NC3=C2N=CN=C3N)[C@H](O)[C@@H]1O
- FMN (MNXM1364147; chebi:17621), C17H21N4O9P, charge 0, SMILES CC1=C(C)C=C2C(=C1)N=C1C(=O)NC(=O)N=C1N2C[C@H](O)[C@H](O)[C@H](O)COP(=O)(O)O
- L-methionine (MNXM738804; chebi:57844), C5H11NO2S, charge 0, SMILES CSCC[C@H]([NH3+])C(=O)[O-]
- a 2-demethyl-8-methylmenaquinone (MNXM743772; metacycM:8-Methyldemethylmenaquinones), C16H15O2*, charge 0, SMILES [*]C/C(C)=C/CC1=CC(=O)C2=C(C)C=CC=C2C1=O
- FMNH2 (MNXM1107623; chebi:57618), C17H21N4O9P, charge -2, SMILES CC1=C(C)C=C2C(=C1)NC1=C(NC(=O)NC1=O)N2C[C@H](O)[C@H](O)[C@H](O)COP(=O)([O-])[O-]
- a 2-demethylmenaquinone (MNXM11333; metacycM:Demethylmenaquinones), C15H13O2*, charge 0, SMILES [*]C/C(C)=C/CC1=CC(=O)C2=CC=CC=C2C1=O
- S-adenosyl-L-methionine (MNXM1363767; chebi:59789), C15H23N6O5S, charge 1, SMILES C[S+](CC[C@H]([NH3+])C(=O)[O-])C[C@H]1O[C@@H](N2C=NC3=C2N=CN=C3N)[C@H](O)[C@@H]1O
EC numbers: 2.1.1.350 (menaquinone C(8)-methyltransferase)

The same reaction in each source database:
- MetaCyc RXN-18518: 2 S-adenosyl-L-methionine + a 2-demethylmenaquinone + a reduced flavodoxin => a 2-demethyl-8-methylmenaquinone + S-adenosyl-L-homocysteine + L-methionine + 5'-deoxyadenosine + an oxidized flavodoxin + 2 H+
